gsk3ba (ZFIN:ZDB-GENE-990714-4)
GO-CAM causal activity model. Organism: Danio rerio.

Annotated activities:
- gsk3ba acts causally upstream of or within heart looping [PMID 17683539]
- gsk3ba acts causally upstream of or within heart jogging [PMID 17683539]
- gsk3ba acts causally upstream of or within angiogenesis [PMID 25056693]